Phosphoenolpyruvate carboxykinase [ATP] (PCK1, YKR097W, UniProt P10963)

Organism: Saccharomyces cerevisiae S288C
EC: 4.1.1.49
General function: Involved in phosphoenolpyruvate carboxykinase (ATP) activity
Specific function: ATP + oxaloacetate = ADP + phosphoenolpyruvate + CO(2)

Reactions:
Adenosine triphosphate + Oxalacetic acid <=> ADP + Phosphoenolpyruvic acid
Adenosine triphosphate + Oxalacetic acid => Phosphoenolpyruvic acid + Carbon dioxide + ADP

Pathways:
Pyruvate metabolism (PW002447); Citrate cycle (TCA cycle) (ec00020); Glycolysis / Gluconeogenesis (ec00010); Pyruvate metabolism (ec00620)

Metabolites:
Adenosine triphosphate; Oxalacetic acid; Phosphoenolpyruvic acid; Carbon dioxide; ADP

Gene Ontology:
Function: nucleoside binding; phosphoenolpyruvate carboxykinase activity; purine nucleoside binding; adenyl nucleotide binding; adenyl ribonucleotide binding; ATP binding; nucleotide binding; oxidoreductase activity; catalytic activity; lyase activity; purine nucleotide binding; carbon-carbon lyase activity; carboxy-lyase activity; binding; phosphoenolpyruvate carboxykinase (ATP) activity
Process: oxidation reduction; small molecule metabolic process; alcohol metabolic process; metabolic process; monosaccharide metabolic process; hexose metabolic process; glucose metabolic process; gluconeogenesis

References:
PMID 3060853, PMID 7756267, PMID 8196765, PMID 1540632, PMID 12872131